Pathway figure: Inosine is an alternative carbon source for CD8+-T-cell function under glucose restriction
Paper: Inosine is an alternative carbon source for CD8+-T-cell function under glucose restriction. Tingting Wang, et al. Nat Metab. 2020;2(7):635-647. PMC7371628, F2

Caption: a, Diagram of [13C5]inosine and [13C6]glucose uptake and conversion to R1P or G6P, respectively, which subsequently enters downstream metabolic pathways: the PPP, glycolysis and the Krebs cycle. The red diamond denotes uniformly 13C-labelled positions of the ribose subunit of inosine and all carbons of glucose. b,c, Active human T cells were incubated in [13C6]glucose (Glc) or [13C5]ribose-inosine (Ino) medium for 24 h, were extracted as described in the Methods and were analysed for PPP metabolites (b) and glycolytic/Krebs cycle metabolites (c) by IC–UHR-FTMS. Data are presented as mean ± s.e.m. (n = 3). **P = 0.0028, 0.0021; ***P = 6 × 10–7, 0.0003, for [13C6]G6P, [13C6]Fruc6P, [13C5]Inosine and [13C5]R5P for [13C6]glucose versus [13C5]inosine, respectively, by unpaired two-sided t-test. X5P, xylulose-5-phosphate; Gly3P, glyceraldehyde-3-phosphate; G6PDH, glucose-6-phosphate dehydrogenase; Glu-GSH, glutamyl unit of glutathione; PCB, pyruvate carboxylase; ME, malic enzyme; TK, transketolase; TA, transaldolase; black dot, 12C; red dot, 13C derived either from the PDH- or PCB-initiated Krebs cycle reactions, or from the reverse ME reaction. Solid and dashed arrows represent single- and multi-step reactions, and single and double-headed arrows refer to irreversible and reversible reactions, respectively. Numbers on the x axes represent the numbers of 13C atoms in the given metabolites. Sample size (n) represents biologically independent samples (b,c). Green text and arrows represent metabolite names and routes in a branched pathway; purple arrows represent a reverse reaction; black text represents metabolite names; blue text represents the names of metabolic enzymes and metabolic pathways.
